Organism: Homo sapiens

Regulation collected from pathway and interaction resources:
- CDC42 (Cell division control protein 42 homolog) activates [this gene product] [ACSN, HINT, InnateDB, Lit-BM-17, SPIKE, Wang; PMID 10461188, 10559936, 10613909, 10934474, 11248548, 11340065, 11413130, 11950587, 15003621, 15020669, 18719708, 11157984, 10866202, 15824104, 20936779]
- RAC1 (Ras-related C3 botulinum toxin substrate 1) activates [this gene product] [ACSN, HINT, Lit-BM-17, Wang; PMID 10023776, 11152757, 11728826, 12480336, 16212495, 8805275, 8910277, 9744077, 11478794, 11862216, 25301945]
- [this gene product] ([this gene product]) activates [this gene product] [HPRD, HPRD-phos, Kinexus, PhosphoSite, SIGNOR, iPTMnet, phosphoELM; PMID 11278486, 16204230]
- NCK1 (SH2/SH3 adapter protein NCK1) activates [this gene product] [HPRD, InnateDB, Wang; PMID 11278553]
- RAC2 (Ras-related C3 botulinum toxin substrate 2) activates [this gene product] [SPIKE, Wang; PMID 20960100]
- Signalling regulators without a cited paper, each activates [this gene product]: GNG12, NCK2, RAC3 [Wang]
- Signalling regulators without a cited paper, each acts on [this gene product]: MAP3K1 [PhosphoPoint]
- JUN (Transcription factor Jun) induces transcription of [this gene product] [ExTRI, NTNU.Curated; PMID 17182846, 23818969]
- FOSB+JUN complex induces transcription of [this gene product] [ExTRI, NTNU.Curated; PMID 23818969]
- FOSB+JUNB complex induces transcription of [this gene product] [ExTRI, NTNU.Curated; PMID 23818969]
- FOSB+JUND complex induces transcription of [this gene product] [ExTRI, NTNU.Curated; PMID 23818969]
- FOSL1+JUN complex induces transcription of [this gene product] [ExTRI, NTNU.Curated; PMID 23818969]
- FOSL1+JUNB complex induces transcription of [this gene product] [ExTRI, NTNU.Curated; PMID 23818969]
- FOSL1+JUND complex induces transcription of [this gene product] [ExTRI, NTNU.Curated; PMID 23818969]
- FOSL2+JUN complex induces transcription of [this gene product] [ExTRI, NTNU.Curated; PMID 23818969]
- FOSL2+JUNB complex induces transcription of [this gene product] [ExTRI, NTNU.Curated; PMID 23818969]
- FOSL2+JUND complex induces transcription of [this gene product] [ExTRI, NTNU.Curated; PMID 23818969]
- FOS+JUN complex induces transcription of [this gene product] [ExTRI, NTNU.Curated; PMID 23818969]
- FOS+JUNB complex induces transcription of [this gene product] [ExTRI, NTNU.Curated; PMID 23818969]
- FOS+JUND complex induces transcription of [this gene product] [ExTRI, NTNU.Curated; PMID 23818969]
- JUN complex induces transcription of [this gene product] [ExTRI, NTNU.Curated; PMID 23818969]
- JUNB complex induces transcription of [this gene product] [ExTRI, NTNU.Curated; PMID 23818969]
- JUNB+JUND complex induces transcription of [this gene product] [ExTRI, NTNU.Curated; PMID 23818969]
- JUND complex induces transcription of [this gene product] [ExTRI, NTNU.Curated; PMID 23818969]
- JUN+JUNB complex induces transcription of [this gene product] [ExTRI, NTNU.Curated; PMID 23818969]
- JUN+JUND complex induces transcription of [this gene product] [ExTRI, NTNU.Curated; PMID 23818969]
- hsa-miR-193;hsa-miR-193a targets the mRNA of [this gene product] [miRTarBase; PMID 35273739]
- Phosphorylation at Ser139 by [this gene product] [HPRD, KEA, phosphoELM; PMID 11278486, 16204230]
- Phosphorylation at Ser154 by [this gene product] [HPRD, KEA, SIGNOR; PMID 11278486, 16204230]
- Phosphorylation at Ser175 by [this gene product] [HPRD, PhosphoSite, phosphoELM]
- Phosphorylation at Thr421 by [this gene product] [HPRD, KEA, phosphoELM; PMID 11278486, 16204230]
- Phosphorylation at Thr436 by [this gene product] [HPRD; PMID 11278486, 16204230]
- Phosphorylation at Thr457 by [this gene product] [HPRD, PhosphoSite, phosphoELM]

Intercellular roles and location: intracellular, receptor

Target: PAK3
Identifier: O75914
Protein name: Serine/threonine-protein kinase PAK 3